# uxuAB

Organism: Escherichia coli K-12 MG1655
Source: RegulonDB 14.5
Location: 4551636-4554361, forward strand
Promoter sequences: the transcription start is the capital letter

Genes in order:
1. uxuA (b4322): D-mannonate dehydratase
2. uxuB (b4323): D-mannonate oxidoreductase

Transcription units:
- uxuA, uxuB, from promoter uxuAp (sigma70), start -118 from uxuA, sequence tgtggttaaccaatttcagaattcgggttgacatgtcttaccaaaaggtagaacttatacGccatctcatccgatgcaacg; activated by CRP-cyclic-AMP, [2Fe-2S] cluster; repressed by OxyR, ExuR, UxuR. Weak evidence, PMID 3083215.
